NUCKS1: innate immunity interactions
Curated in InnateDB. Organism: Homo sapiens.

Ubiquitination reaction involving NUCKS1 and UBB (ubiquitination reaction). deubiquitinase assay, T cell, T-lymphocyte cell line, PMID 24816145